Types of RNA involved in transcription, translation, and gene regulation via the RNAi pathway
Theranostic nanoparticles for RNA-based cancer treatment. Richard A. Revia, et al. Acc Chem Res. ;52(6):1496-1506. PMC6701180, Figure 1

Schematic representation of the types of RNA involved in transcription, translation, and gene regulation via the RNAi pathway.

Candidate Homo sapiens genes, from OCR of the figure and alias matching: DROSHA, DICER1, SCPEP1
